Methylmercury Compounds
Danio rerio, Comparative Toxicogenomics Database, MeSH D008767

Methylmercury Compounds results in increased expression of mRNA:
- acot11a, acp5a, ACSBG2.L, acta1b, acta2, actb1, actb2, actc1b, afp4, agrn, ahcy, akirin2, aktip, aldh2.1, aldh2.2, aldh9a1a.1, aldoab, ambp, apmap, apoa1a, apoa1b, apoa2, apoa4b.1, apobb.1, apoc2, apoea, apom, aqp12, arf4b, atic, atp2a1, atp6v0b, atp6v1aa, bhmt, blzf1, bmi1a, bms1, brd4, c3a.1, cabin1, cacng1a, camsap2a, capn9, caprin1b, cd68, ces2a, ces3, cfl1l, chia.4, chn2, ckbb, ckma, ckmb, ckmt1, cldni, cnmd, cotl1, ctnnb1, ctsa, ctsba, ctsla, ctslb, ctsll, cul4b, cyt1, dao.1, ddx6, dnaja2a, dpp7, echs1, eif4a1b, eno3, ergic3, f2, fabp7a, fahd2a, fam50a, fbp1b, fbxl6, fetub, fgb, fgfr4, fgg, fxn, gamt, gapdh, gch2, gdpd1, glula, gnmt, got2b, grb2b, grhprb, gstp1.2, gstt1b, habp2, hbae3, hccsb, hdac1, he1.1, he1.2, he1.3, her4.4, her4.5, histh1l1, hoxa3a, hspa9, id1, ift88, ighmbp2, itm2bb, khdrbs1a, krt4, krt8, mat1a, mmp2, msmb, myhc4, myhz1.1, mylpfa, npl, nt5c3a, nudcd3, nudt3a, pah, paics, pbk, pcbp2, pfn2b, phka1a, pik3c2a, pklr, pole3, postna, postnb, ppp2r1bb, praf2, prps1a, psap, psmb7, ptmaa, rbm39b, rbp4, rgra, rrm2b, s1pr1, scinla, sdha, selenop, selenou1a (PMID 27544571)
- serhl, serpina1, serpina1l, serpinb1, seta, sid4, slc43a2a, SLC43A2.L, slc45a2, smyhc1, snx1a, snx3, soul4, sox11a, sox11b, sparc, sptbn1, srlb, stmn1a, suclg1, supt5h, tcp1, tktb, TM7SF2.L, tmem38a, tmod4, tmx4, tnnc2.2, tnnt2c, tpd52l2b, tpi1b, tpm2, tpm3, tpm4a, tpma, ucp2, uri1, vdac3, ywhabb, ywhag1 (PMID 27544571)
- alas1, aldob, apoeb, bsg, ccna1, ccnb1, cct8, cirbpb, cldnd, col1a2, cyc1, mt-cyb, eef1a1l1, ewsr1b, fabp10a, fth1a, gmnn, gpx4a, hbaa1, hdlbpa, hsp90b1, hspa5, icn, itm2ba, laptm4a, ldhba, mat2aa, naa20, mt-nd3, pdhb, ppm1bb, ppp1cb, rpl36, rpl37, rpl7a, rplp0, rps10, rps15, rps2, rps3, sdf2, serbp1a, slc25a5, srp68, tfa, tuba5, tubb4bb, ugt1ab, vapa, vdac2, vtg1, zp2.3, zp2.6 (PMID 20039754)
- mt-co1, mt2, rad51, sod1, sod2 (PMID 15984772)
- atp2b3a, atp2b3b, gfap, slc8a2b (PMID 21947502)
- fn1b, mmp13a.1, mmp9, socs3a (PMID 26178833)
- hspb11 (PMID 27029555)
- malat1 (PMID 30912647)

Methylmercury Compounds results in decreased expression of mRNA:
- ADNP, atad1a, bzw1a, c9, ccnb1, ccser2b, cnn2, mt-co1, cp, crp3, ddx21, dkc1, EIF4G1, etf1b, fzr1a, gorasp1a, gtpbp4, hmgn7, hnrnph1, hnrnpk, hnrnpub, HPBP1, il23r, klhl27, KRT42, krt5, lamb1a, lpar5a, ltv1, mt-nd1, mt-nd2, npm1a, nup155, PABP2, pabpc1a, pdcd11, pdha1a, phf23a, plcg1, plod3, pnrc2, polr2b, ppp2cb, prmt1, PRR12, prss1, prss59.1, psmb6, qkia, rac1a, rbm39a, rplp0, selenoo1, srrm1, sulf1, syngap1b, uox, vtg1, vtg2, vtg3, vtg4, vtg5, vtg6, vtg7, wdr36, wnt11 (PMID 27544571)
- acta1b, eno3, nme2b.2, pvalb1, pvalb2, rpl26, rpl34, rpl6, rplp2a, rps24, rps26l, rtn4a, slc25a4, tnnc2.2, tnnt3b (PMID 20039754)
- adgrb2, ahr1b, celf4, mir7147, stxbp1a (PMID 28711009)
- gpx1a (PMID 21947502)
- rad51 (PMID 15984772)
- selenow1 (PMID 26178833)

Methylmercury Compounds affects the expression of mRNA:
- cst3, fga, nucleolin, prpf8, snrnp200 (PMID 27544571)

Interactions in context:
- Methylmercury Compounds inhibits the reaction [Dexamethasone results in increased activity of NR3C1 protein] (PMID 29499248)
- NR3C1 gene mutant form results in decreased susceptibility to Methylmercury Compounds (PMID 29499248)

Effects on cell and tissue processes:
- Methylmercury Compounds results in increased auditory behavior (PMID 29499248)
- NR3C1 gene mutant form inhibits the reaction [Methylmercury Compounds results in increased auditory behavior] (PMID 29499248)
- Methylmercury Compounds affects embryo development, in Embryo, Nonmammalian, Pericardium (PMID 30912647)
- Methylmercury Compounds affects embryo development, in Embryo, Nonmammalian, Tail (PMID 30912647)
- Methylmercury Compounds affects embryo development, in Embryo, Nonmammalian, Yolk Sac (PMID 30912647)
- Methylmercury Compounds affects embryo development, in Embryo, Nonmammalian, Spine (PMID 30912647)
- Methylmercury Compounds results in increased multicellular organismal locomotion (PMID 29499248)
- NR3C1 gene mutant form inhibits the reaction [Methylmercury Compounds results in increased multicellular organismal locomotion] (PMID 29499248)
- Methylmercury Compounds results in decreased muscle structure development, in Embryonic Structures (PMID 27029555)
- Methylmercury Compounds results in decreased parturition (PMID 27544571)
- Methylmercury Compounds affects regulation of gene expression (PMID 27544571)
- Methylmercury Compounds results in decreased visual behavior (PMID 27544571)
